Caption: Possible strategies to produce BB via a single strain aided by lipase or alcohol acyltransferases (AATs). a The microorganism can produce butanol then external butyrate and lipase are added in the fermentation to undergo the esterification process. b Some clostridia strains, such as C. tyrobutyricum, can produce high butyrate. Thus, it requires an external addition of butanol and lipase to the fermentation for butyl butyrate synthesis. c Engineered microorganisms with the strong C4 pathway expressed with AAT can accumulate butyryl-CoA and butanol for BB biosynthesis. In case they have low levels of aldehyde and alcohol dehydrogenase activity, butanol needs to be externally supplemented to the fermentation medium (indicated by a purple dashed line)
Paper: Microbial production of butyl butyrate: from single strain to cognate consortium. Jean Paul Sinumvayo, et al. Bioresour Bioprocess. 2021 Dec;8(1):50. PMC10992917, F1
Pathway figure: Microbial production of butyl butyrate: from single strain to cognate consortium
